Candidate Homo sapiens genes, from OCR of the figure and alias matching: SOX9, XBP1, RUNX2, IHH, MMP13, VCAM1, BMP2, COMP, ATG12, SIRT1, ATG5

Caption: Molecular mechanism of PGRN in osteoarthritis. (A) IRE1α overexpression or BMP2 treatment reduced the expression of Col II, Sox9, Col X, MMP-13, Runx2, IHH and increased the expression of PTHrP, while IRE1 α point mutant (IRE1α-PM) completely lost these regulatory activities of IRE1α. PGRN combines with the kinase domain of IRE1α during endoplasmic reticulum stress, assists in IRE1α phosphorylation, promotes XBP1u splicing to generate XBP1s, causes IRE1α to undergo nuclear translocation, and up regulates the expression of Col II. In addition, ERN1 was positively correlated with the level of PGRN. ERN1 deficiency reduced the protein levels of Col II, PGRN, XBP1s and IRE1α/p-IRE1α and increased the number of MMP-13 positive cells by reducing the expression of PGRN and XBP1 splicing, resulting in abnormal collagen structure, which accelerated cartilage degeneration and homeostasis imbalance in OA. (B) PGRN deletion significantly increased the expression levels of autophagy markers LC3-II, P62 and ATG5-ATG12 complex, but PGRN deletion did not affect the mRNA levels of LC3, p62 and ATG12. PGRN overexpression increased the level of autophagosome markers and lysosome number, but did not promote autophagosome formation and lysosome biogenesis. PGRN treatment reduced the expression of Col X and COMP, while PGRN and autophagy inhibitor CO treatment down regulated the autophagy marker ATG5, Expression of LC3II and ATG12. PGRN deficiency reduced the interaction between PGRN and PGRN-ATG5-ATG12, increased the expression of P62, Caspase-3 and Caspase-12 in chondrocytes, and decreased the proliferation, increased apoptosis and impaired autophagy activation of chondrocytes. (C) The expression of PGRN mRNA and the expression levels of no, COX-2, MMP13 and VCAM-1 in differentiated chondrocytes treated with TNF-α, IL-1β, IL-6 and TLR-4 agonists were significantly increased, while rpgrn significantly inhibited the results induced by inflammatory factors. Under the stimulation of IL-1β or LPS, si-TNFR1 inhibited the anti-inflammatory effect of PGRN. In PGRN deficient mice, the cartilage degeneration related factors ALP, BGP, MMP-13, ADAMTS-5, ADAMTS-7, ADAMTS-12, iNOS and COX-2 were significantly increased, and the degradation rate of COMP and Aggrecan was accelerated, which was reversed by rPGRN. In addition, in a TNFR2 dependent manner, PGRN, on the one hand, increased the levels of anabolic biomarkers Col II and Aggrecan by activating ERK1/2 signalling pathway, and restored the metabolic balance of chondrocytes. On the other hand, PGRN inhibited the expression levels of MMP13, ADAMTS-5, COX-2 and iNOS and the excessive degradation of Col II and Aggrecan by interacting with TNF-α, blocking the progress of OA. (D) PGRN enhanced the expression and activity of SIRT1 in a dose-dependent manner, prevented P65 nuclear translocation through p65 deacetylation, inhibited TNF-α induced p65 nuclear accumulation, significantly increased the expression and secretion of Col IIA1 and Aggrecan, and decreased the expression of total p65 and acetylated P65, MMP-13, and ADAMTS-5 in chondrocytes induced by TNF-α. The effect of PGRN was reversed by the CO treatment of rPGRN and si-SIRT1
Paper: Molecular mechanisms and targeted therapy of progranulin in metabolic diseases. Xiaxia Wang, et al. Front Endocrinol (Lausanne). 2025;16(NA). PMC12021630, F2
Pathway figure: Molecular mechanism of PGRN in osteoarthritis
